Positive regulation of KCNJ13 channel by OPN3 via G-alpha-i (inhibitory)_Membrane potential (Human)
Organism: Homo sapiens
Type: Gene Ontology causal activity model

Activities in causal order:
1. G protein-coupled receptor activity, enabled by OPN3 [PMID 39951488]
   input: GNAI1 [PMID 39951488]
   occurs in: plasma membrane [PMID 39951488]
   part of: adenylate cyclase-inhibiting G protein-coupled receptor signaling pathway [PMID 39951488]
   is constitutively upstream of step 2 (GNAI1 G protein activity) [PMID 39951488]
2. G protein activity, enabled by GNAI1 [PMID 33762731]
   occurs in: cytoplasmic side of plasma membrane [PMID 17635935]
   part of: adenylate cyclase-inhibiting G protein-coupled receptor signaling pathway [PMID 34239069]
   indirectly positively regulates (+) step 3 (KCNJ13 inward rectifier potassium channel activity) [PMID 33762731]
3. inward rectifier potassium channel activity, enabled by KCNJ13 [PMID 39951488]
   occurs in: plasma membrane [PMID 39951488]
   part of: potassium ion transport [PMID 9738472]

Gene products: GNAI1, KCNJ13, OPN3